Ortholog: PHO85 cyclin-1
KEGG ortholog K06656
Symbol: PCL1

[Pathways]
- Cell cycle - yeast (map04111)

[Genes in model organisms]
- Saccharomyces cerevisiae (budding yeast): PCL1

[References]
- Iwaki S et al. Phosphorylation by Pho85 cyclin-dependent kinase acts as a signal for the down-regulation of the yeast sphingoid long-chain base kinase Lcb4 during the stationary phase. J Biol Chem 280:6520-7 (2005) PMID:15598647
